SynGO synapse annotation of Dgkb
Organism: Mus musculus
Type: Gene Ontology causal activity model
Rationale: Impairment of neuronal branching and spine formation in the primary cultured hippocampal neurons in DGKB KO mice. DGKB-induced branching and spine formation in the primary cultured hippocampal neurons. Abnormality of synapse density and phosphatidic acid/diacylglycerol levels in the hippocampus of DGKB KO mice. 21/2/2018 Pim Fig.5: "Impairment of spine formation in the primary cultured hippocampal neurons from DGKβ KO mice." Fig.6: "DGKβ-induced branching and spine formation in the primary cultured hippocampal neurons from WT mice." Fig.7: "Rescue of impaired branching and spine formation in the primary cultured hippocampal neurons from KO mice by DGKβ overexpression". Experimental description: Materials and Methods Animals Pregnant mice (day 14) (C57BL/6JJmsSlc) for the primary culture were obtained from Japan SLC Inc. (Hamamatsu, Japan). DGKβ KO mice were produced using the Sleeping Beauty transposon system. Construction of plasmid encoding GFP-DGKβ and its splice variant form (C-cut mutant). The cDNA encoding DGKβ was produced by a polymerase chain reaction (PCR) with cDNA for DGKβ as the template. The sense and anti-sense primers used were 5'-ATAGGATCCATGACAAACCAGGAAAAATGG-3' and 5'-ATAGGATCCTCATTCCTTGCTTCGGTTT-3'.
Gene products: Dgkb

Annotated activities:
1. activity of Dgkb [cell-based assay, confocal microscopy, electron microscopy, knockout, over expression analysis: PMID 20657643]
   part of: regulation of postsynapse organization (occurs in glutamatergic synapse (part of hippocampal formation)) [PMID 20657643]